Organism: Homo sapiens

Regulation collected from pathway and interaction resources:
GAL (Galanin peptides) activates [this gene product] [CellChatDB, CellPhoneDB, CellTalkDB, EMBRACE, Fantom5, Guide2Pharma, HINT, HPMR, HPRD, ICELLNET, Ramilowski2015, SIGNOR, STRING, Wang, connectomeDB2020, iTALK, scConnect; PMID 11600206, 9480833, 9685625, 9832121, 9880084, 35594396, 35913979, 10601261]
GALP (Galanin-like peptide) activates [this gene product] [CellChatDB, CellPhoneDB, CellTalkDB, EMBRACE, Fantom5, Guide2Pharma, HPMR, Ramilowski2015, SIGNOR, Wang, connectomeDB2020, iTALK, scConnect; PMID 15944009, 20880399, 9832121, 23233848, 10601261]
SPX (Spexin) activates [this gene product] [CellTalkDB, Guide2Pharma, HINT, ICELLNET, SIGNOR, connectomeDB2020; PMID 31730796, 24517231, 35594396, 30305242]

Intercellular roles and location: cell surface, extracellular, plasma membrane, plasma membrane transmembrane, receptor, transmembrane

Target: GALR2
Identifier: O43603
Protein name: Galanin receptor type 2